Pathway figure: Mitochondrial and cytosolic pyrimidine nucleotide metabolism
Paper: DCTPP1 orchestrates dCTP pool dynamics and mtDNA stability in quiescent cells. Belén Fernández, et al. Cell Death Dis. 2026 Dec;17(1). PMC13139568, F2
Automatic matches of the figure's words to Homo sapiens gene names (unchecked): DCTD, TK1, DCK, TK2, DCTPP1

Caption: Pyrimidine nucleotides required for DNA synthesis (dCTP and dTTP) are produced through de novo and salvage pathways. In the de novo route, CDP and UDP are reduced to their deoxy forms by ribonucleotide reductase (RNR) and subsequently phosphorylated by nucleoside-diphosphate kinases to their triphosphate form. Formation of dTMP is catalysed by thymidylate synthase (TS) via methylation of dUMP, which mainly derives from dCMP deamination through deoxycytidylate deaminase (DCTD). Additional enzymes contribute to nucleotide catabolism: dUTP diphosphatase (dUTPase) hydrolyses dUTP to dUMP, and dCTP pyrophosphatase 1 (DCTPP1) converts dCTP to dCMP. In the salvage pathway, nucleosides released during nucleic acid turnover are phosphorylated by specific kinases: deoxycytidine kinase (dCK) for deoxycytidine and thymidine kinases, TK1 (cytosolic) and TK2 (mitochondrial) for uracil- and thymidine-derived nucleosides
